triadimefon
Xenopus laevis, Comparative Toxicogenomics Database, MeSH C032910

Triadimefon affects the expression of mRNA:
- AR.L, CYP19A1.L, ESR2.L, VTGA2.L (PMID 32603964)
- CGA.S, THRB.S, TSHB (PMID 31743868)
- CRABP2, HOXA2, NKX3-2 (PMID 16875885)
- DIO2.L (PMID 27289584)

Triadimefon results in decreased expression of mRNA:
- DIO3.L, THRA.L, THRB.L (PMID 27289584)
- GSC (PMID 21594970)

Triadimefon metabolite affects the expression of mRNA:
- CGA.S, THRB.S, TSHB (PMID 31743868)

Triadimefon results in increased expression of mRNA:
- TSHB.S, UGT1A6.S (PMID 27289584)
- CYP26A1 (PMID 16875885)

Triadimefon metabolite results in increased activity of protein:
- CAT (PMID 31743868)

Triadimefon results in increased activity of protein:
- CAT (PMID 31743868)

Triadimefon results in decreased expression of protein:
- GSC (PMID 15992940)

Effects on cell and tissue processes:
- triadimefon affects developmental process, in Extremities (PMID 27289584)
- triadimefon affects estrogen metabolic process (PMID 32603964)
- [triadimefon affects estrogen metabolic process] which results in decreased abundance of Estradiol (PMID 32603964)
- triadimefon affects female gonad development, in Ovary (PMID 32603964)
- triadimefon metabolite results in increased glutathione peroxidase activity, in Blood (PMID 31743868)
- triadimefon results in increased glutathione transferase activity (PMID 32603964)
- triadimefon results in increased glutathione transferase activity, in Blood (PMID 31743868)
- triadimefon metabolite results in increased lactate dehydrogenase activity, in Blood (PMID 31743868)
- triadimefon results in increased lactate dehydrogenase activity (PMID 32603964)
- triadimefon results in increased lactate dehydrogenase activity, in Blood (PMID 31743868)
- triadimefon affects lipid catabolic process (PMID 32603964)
- triadimefon affects lipid catabolic process, in Blood (PMID 31743868)
- [triadimefon affects lipid catabolic process] which results in increased abundance of Malondialdehyde (PMID 32603964)
- [triadimefon affects lipid catabolic process] which results in increased abundance of Malondialdehyde, in Blood (PMID 31743868)
- triadimefon metabolite affects lipid catabolic process, in Blood (PMID 31743868)
- [triadimefon metabolite affects lipid catabolic process] which results in increased abundance of Malondialdehyde, in Blood (PMID 31743868)
- triadimefon affects male gonad development, in Seminiferous Tubules (PMID 32603964)
- triadimefon affects metamorphosis (PMID 32603964)
- triadimefon metabolite results in increased superoxide dismutase activity, in Blood (PMID 31743868)
- triadimefon results in increased superoxide dismutase activity (PMID 32603964)
- triadimefon results in increased superoxide dismutase activity, in Blood (PMID 31743868)
- triadimefon affects swimming behavior (PMID 31743868)
- triadimefon metabolite affects swimming behavior (PMID 31743868)
- triadimefon affects thyroid hormone metabolic process, in Thyroid Gland (PMID 31743868)
- [triadimefon affects thyroid hormone metabolic process] which results in decreased abundance of Thyroxine, in Thyroid Gland (PMID 31743868)
- [triadimefon affects thyroid hormone metabolic process] which results in decreased abundance of Triiodothyronine, in Thyroid Gland (PMID 31743868)
- triadimefon metabolite affects thyroid hormone metabolic process, in Thyroid Gland (PMID 31743868)
- [triadimefon metabolite affects thyroid hormone metabolic process] which results in decreased abundance of Thyroxine, in Thyroid Gland (PMID 31743868)
- [triadimefon metabolite affects thyroid hormone metabolic process] which results in decreased abundance of Triiodothyronine, in Thyroid Gland (PMID 31743868)
